MAD2L1: pathway-derived functional interactions
Reactome functional interaction network. Organism: Homo sapiens.

- MAD2L1 acts on [catalysis, same complex, shared input] RPS27A, UBA52, UBB, UBC.
- MAD2L1 acts on and is acted on by [catalysis, same complex, shared input] ANAPC1, ANAPC10, ANAPC11, ANAPC15, ANAPC16, ANAPC2, ANAPC4, ANAPC5, ANAPC7, BUB1B, BUB3, CDC16, CDC20, CDC23, CDC26, CDC27, CDK1, UBE2C, UBE2D1, UBE2E1, UBE2S.
- MAD2L1 is acted on by [catalysis, same complex, shared input] PLK1.
- MAD2L1 is acted on by [catalysis] ADRM1, CCNB1, CCNB2, ESPL1, PSMA1, PSMA2, PSMA3, PSMA4, PSMA5, PSMA6, PSMA7, PSMB1, PSMB2, PSMB3, PSMB4, PSMB5, PSMB6, PSMB7, PSMC1, PSMC2, PSMC3, PSMC4, PSMC5, PSMC6, PSMD1, PSMD11, PSMD12, PSMD13, PSMD14, PSMD2, PSMD3, PSMD6, PSMD7, PSMD8, SEM1.
- MAD2L1 is acted on by [expression control] ESR2.
- MAD2L1 is functionally linked, without direction, to [same complex, same reaction, shared input] CDC42, DIAPH2.
- MAD2L1 is functionally linked, without direction, to [same complex, shared input] AHCTF1, AURKB, B9D2, BIRC5, BUB1, CDCA5, CDCA8, CENPA, CENPC, CENPE, CENPF, CENPH, CENPI, CENPK, CENPL, CENPM, CENPN, CENPO, CENPP, CENPQ, CENPS, CENPT, CENPU, CKAP5, CLASP1, CLASP2, CLIP1, DSN1, DYNC1H1, DYNC1I1, DYNC1I2, DYNC1LI1, DYNC1LI2, DYNLL1, DYNLL2, EML4, ERCC6L, INCENP, ITGB3BP, KIF18A, KIF2A, KIF2B, KIF2C, KNL1, KNTC1, MAD1L1, MAPRE1, MIS12, NDC80, NDE1, NDEL1, NEK2, NSL1, NUDC, NUF2, NUP107, NUP133, NUP160, NUP37, NUP43, NUP85, NUP98, PAFAH1B1, PDS5A, PDS5B, PMF1, PPP1CC, RAD21, RANBP2, RANGAP1, RCC2, RPS27, SEC13, SEH1L, SGO1, SGO2, SKA1, SKA2, SMC1A, SMC3, SPC24, SPC25, SPDL1, STAG1, STAG2, TAOK1, WAPL, XPO1, ZW10, ZWILCH, ZWINT.